# Buschke-Ollendorff syndrome
KEGG disease H00452
Also called: Osteopoikilosis
Category: Congenital malformation

Buschke-Ollendorff syndrome (BOS), also known as Osteopoikilosis, is a disorders characterized by increased bone density. Loss-of-function mutations in LEMD3, which encodes an inner nuclear membrane protein can result in these conditions. LEMD3 is thought to be involved in Smad signaling.

Genes
  LEMD3 (LEM domain containing 3)

Subgroups
  Melorheostosis

Classification
  Human diseases in ICD-11 classification > 20 Developmental anomalies > Multiple developmental anomalies or syndromes > LD24  Syndromes with skeletal anomalies as a major feature

Cross-references
  ICD-11: LD24.11
  MeSH: C537415
  OMIM: 166700

References
  Hellemans J et al. Loss-of-function mutations in LEMD3 result in osteopoikilosis, Buschke-Ollendorff syndrome and melorheostosis. Nat Genet 36:1213-8 (2004) doi:10.1038/ng1453
  Hassikou H et al. Buschke-Ollendorff syndrome. Joint Bone Spine 75:212-4 (2008) doi:10.1016/j.jbspin.2007.04.027
  Schena D et al. Buschke-Ollendorff syndrome. Int J Dermatol 47:1159-61 (2008) doi:10.1111/j.1365-4632.2008.03727.x
  Jain VK et al. Melorheostosis: clinicopathological features, diagnosis, and management. Orthopedics 32:512 (2009) doi:10.3928/01477447-20090527-20
